Transcription factor: ERG (ETS transcription factor ERG)
Organism: Homo sapiens
Source: CollecTRI
Content: signed transcription factor to target gene interactions collected from curated and text-mined resources

Activated targets (51):
- ADAMTS1 (ADAM metallopeptidase with thrombospondin type 1 motif 1): SIGNOR, TRRUST; PMID 19396168
- CCN3 (cellular communication network factor 3): ExTRI (sign from the factor's usual mode); PMID 21343615
- CCNB1 (cyclin B1): ExTRI, NTNU curated (sign from the factor's usual mode); PMID 22140532
- CDH5 (cadherin 5): DoRothEA-A, ExTRI, GOA, NTNU curated, SIGNOR, TRRUST; PMID 18195090, 19359602, 22235125
- CDKN2A (cyclin dependent kinase inhibitor 2A): HTRI (sign from the factor's usual mode); PMID 19340300
- CLDN5 (claudin 5): ExTRI, GOA, NTNU curated, SIGNOR; PMID 22235125
- COL11A2 (collagen type XI alpha 2 chain): ExTRI, NTNU curated; PMID 12554743
- CRISP3 (cysteine rich secretory protein 3): ExTRI, NTNU curated, TRRUST (sign from the factor's usual mode); PMID 21814574
- CXCR4 (C-X-C motif chemokine receptor 4): ExTRI, NTNU curated, SIGNOR, TRRUST; PMID 19396168, 20563261, 23918819
- EGFL7 (EGF like domain multiple 7): ExTRI, NTNU curated (sign from the factor's usual mode); PMID 20808444
- ENG (endoglin): ExTRI, NTNU curated, SIGNOR, TRRUST; PMID 16484587, 19359602, 22235125
- EPB41L4B (erythrocyte membrane protein band 4.1 like 4B): SIGNOR, TRRUST; PMID 20860828
- ERG (ETS transcription factor ERG): ExTRI, NTNU curated, SIGNOR, TRRUST; PMID 21536859
- EZH2 (enhancer of zeste 2 polycomb repressive complex 2 subunit): SIGNOR; PMID 25277175
- FZD4 (frizzled class receptor 4): GEREDB (sign from the factor's usual mode); PMID 20713528
- GATA2 (GATA binding protein 2): NTNU curated (sign from the factor's usual mode); PMID 21245161
- GATA4 (GATA binding protein 4): ExTRI, NTNU curated (sign from the factor's usual mode); PMID 22056786
- GFI1 (growth factor independent 1 transcriptional repressor): ExTRI, NTNU curated (sign from the factor's usual mode); PMID 20516218
- H4C9 (H4 clustered histone 9): TRRUST (sign from the factor's usual mode); PMID 23185447
- HMOX1 (heme oxygenase 1): ExTRI, NTNU curated, TRRUST (sign from the factor's usual mode); PMID 10022513, 16310515
- HPGD (15-hydroxyprostaglandin dehydrogenase): TRRUST (sign from the factor's usual mode); PMID 21178489
- ICAM2 (intercellular adhesion molecule 2): ExTRI, NTNU curated, SIGNOR, TRRUST; PMID 10574717, 19359602
- IGF1 (insulin like growth factor 1): ExTRI, NTNU curated; PMID 18648544
- KCNN2 (potassium calcium-activated channel subfamily N member 2): TRRUST (sign from the factor's usual mode); PMID 23185447
- KDR (kinase insert domain receptor): GEREDB; PMID 19244281
- LEF1 (lymphoid enhancer binding factor 1): Pavlidis2021; PMID 23913826
- LMO2 (LIM domain only 2): ExTRI, NTNU curated (sign from the factor's usual mode); PMID 20676125
- MMP1 (matrix metallopeptidase 1): NTNU curated; PMID 8957070
- MMP13 (matrix metallopeptidase 13): ExTRI, NTNU curated; PMID 8957070, 9334186
- MYC (MYC proto-oncogene, bHLH transcription factor): GEREDB, SIGNOR; PMID 20820186, 25277175
- NOS3 (nitric oxide synthase 3): DoRothEA-A, HTRI (sign from the factor's usual mode); PMID 11013235
- NR3C1 (nuclear receptor subfamily 3 group C member 1): ExTRI, NTNU curated (sign from the factor's usual mode); PMID 22869147
- PIM1 (Pim-1 proto-oncogene, serine/threonine kinase): ExTRI, NTNU curated, SIGNOR, TRRUST; PMID 22140532
- RHOJ (ras homolog family member J): ExTRI, NTNU curated; PMID 21628409
- RUNX1 (RUNX family transcription factor 1): ExTRI, NTNU curated; PMID 21245161, 22983443
- SNAI1 (snail family transcriptional repressor 1): NTNU curated; PMID 22932696
- SNAI2 (snail family transcriptional repressor 2): NTNU curated; PMID 22932696
- SOX4 (SRY-box transcription factor 4): TRRUST (sign from the factor's usual mode); PMID 24435928
- SPP1 (secreted phosphoprotein 1): ExTRI, NTNU curated, SIGNOR, TRRUST; PMID 21669963, 23093599
- TDRD1 (tudor domain containing 1): ExTRI, NTNU curated, SIGNOR, TRRUST; PMID 22904677, 23319146, 23555854
- TFF3 (trefoil factor 3): ExTRI, NTNU curated, TRRUST (sign from the factor's usual mode); PMID 21170267
- TGFBR2 (transforming growth factor beta receptor 2): ExTRI, NTNU curated (sign from the factor's usual mode); PMID 10749119
- TMPRSS2 (transmembrane serine protease 2): GEREDB, Pavlidis2021, TRRUST (sign from the factor's usual mode); PMID 20563261, 23913826, 24418414
- VIM (vimentin): ExTRI, NTNU curated, SIGNOR, TRRUST; PMID 8895512
- VWF (von Willebrand factor): ExTRI, NTNU curated, SIGNOR, TRRUST; PMID 19359602, 20980682, 22235125, 9444957
- WNT1 (Wnt family member 1): Pavlidis2021, SIGNOR; PMID 23913826
- WNT11 (Wnt family member 11): ExTRI, NTNU curated, Pavlidis2021, SIGNOR, TRRUST; PMID 21242973, 23913826
- WNT2 (Wnt family member 2): ExTRI, NTNU curated, Pavlidis2021; PMID 21242973, 23913826
- WNT3 (Wnt family member 3): Pavlidis2021; PMID 23913826
- WNT3A (Wnt family member 3A): SIGNOR; PMID 23913826
- ZEB1 (zinc finger E-box binding homeobox 1): TRRUST (sign from the factor's usual mode); PMID 21747944

Repressed targets (8):
- AR (androgen receptor): GEREDB; PMID 20478527
- CXCL8 (C-X-C motif chemokine ligand 8): ExTRI, NTNU curated, SIGNOR, TRRUST; PMID 19359602, 20966395, 22235125
- EPB41L3 (erythrocyte membrane protein band 4.1 like 3): SIGNOR, TRRUST; PMID 20860828
- FGF2 (fibroblast growth factor 2): TRRUST; PMID 12137767
- ICAM1 (intercellular adhesion molecule 1): ExTRI, NTNU curated, SIGNOR, TRRUST; PMID 20966395, 22235125, 22337883
- ILK (integrin linked kinase): TRRUST; PMID 23027626
- MMP3 (matrix metallopeptidase 3): DoRothEA-A, ExTRI, HTRI, NTNU curated; PMID 8957070, 9334186
- NKX3-1 (NK3 homeobox 1): SIGNOR; PMID 25277175
